Reaction: oxidized [electron-transfer flavoprotein] + a very-long-chain 2,3-saturated fatty acyl-CoA = reduced [electron-transfer flavoprotein] + a very-long-chain (2E)-enoyl-CoA
Not balanced or not checked.
Compounds:
- oxidized [electron-transfer flavoprotein] (MNXM1090203; rheaG:10685)
- a very-long-chain 2,3-saturated fatty acyl-CoA (MNXM97287; chebi:83724), C24H35N7O17P3S*, charge -4, SMILES [*]CCC(=O)SCCNC(=O)CCNC(=O)[C@H](O)C(C)(C)COP(=O)([O-])OP(=O)([O-])OC[C@H]1O[C@@H](N2C=NC3=C2N=CN=C3N)[C@H](O)[C@@H]1OP(=O)([O-])[O-]
- reduced [electron-transfer flavoprotein] (MNXM1090204; rheaG:10686)
- a very-long-chain (2E)-enoyl-CoA (MNXM97288; chebi:83728), C24H33N7O17P3S*, charge -4, SMILES [*]/C=C/C(=O)SCCNC(=O)CCNC(=O)[C@H](O)C(C)(C)COP(=O)([O-])OP(=O)([O-])OC[C@H]1O[C@@H](N2C=NC3=C2N=CN=C3N)[C@H](O)[C@@H]1OP(=O)([O-])[O-]

The same reaction in each source database:
- Rhea: a very-long-chain 2,3-saturated fatty acyl-CoA + oxidized [electron-transfer flavoprotein] + H(+) = a very-long-chain (2E)-enoyl-CoA + reduced [electron-transfer flavoprotein]

Names: very-long-chain acyl-CoA dehydrogenase
EC numbers: 1.3.8.9 (very-long-chain acyl-CoA dehydrogenase)
Source identifiers: Rhea 19181
MetaNetX MNXR166004
